Transcription factor: IRF6 (interferon regulatory factor 6)
Species: Homo sapiens
Database: OmniPath curated transcription factor targets

Targets, with the resources that list them (2):
- NR1H4 (nuclear receptor subfamily 1 group H member 4): CollecTRI, DoRothEA, TRRUST; PMID 12525500
- CDKN2A (cyclin dependent kinase inhibitor 2A): CollecTRI, DoRothEA, HTRI, HTRIdb; PMID 19340300
